hydroxyacylglutathione hydrolase

Organism: Saccharomyces cerevisiae S288C

Reactions catalysed
S-Lactoylglutathione + Water <=> Glutathione + D-Lactic acid

Subunits
hydroxyacylglutathione hydrolase (GLO2, UniProt Q05584), EC 3.1.2.6. Thiolesterase that catalyzes the hydrolysis of S-D-lactoyl-glutathione to form glutathione and D-lactic acid.
hydroxyacylglutathione hydrolase (GLO4, UniProt Q12320), EC 3.1.2.6. Thiolesterase that catalyzes the hydrolysis of S-D-lactoyl-glutathione to form glutathione and D-lactic acid.